Reaction: 5-(Dihydroxymethyl)furan-2-carboxylate + Oxygen <=> 2,5-Furandicarboxylate + Hydrogen peroxide
KEGG reaction R10857

Equation:
5-(Dihydroxymethyl)furan-2-carboxylate + Oxygen <=> 2,5-Furandicarboxylate + Hydrogen peroxide

Compounds:
- Oxygen (C00007, O2)
- Hydrogen peroxide (C00027, H2O2)
- 2,5-Furandicarboxylate (C20450, C6H4O5)
- 5-(Dihydroxymethyl)furan-2-carboxylate (C20901, C6H6O5)

Substrate-product pairs:
- Oxygen / Hydrogen peroxide (RC02755)
- 2,5-Furandicarboxylate / 5-(Dihydroxymethyl)furan-2-carboxylate (RC03290)

Enzymes:
- 5-(hydroxymethyl)furfural oxidase (EC 1.1.3.47)

Comment:
- a part of multi-step reaction (see R10858, R10853+R10854+R10855+R10856+R10857)

Cross-references:
- RHEA: 43523
